GK: innate immunity interactions
Curated in InnateDB. Organism: Homo sapiens.

- GK physically associates with NR4A1 (physical association). coimmunoprecipitation, epithelial cell, embryonic kidney cell line, PMID 21988832
- GK physically associates with NR4A1 (physical association). pull down, epithelial cell, embryonic kidney cell line, PMID 21988832